Ligand: Wnt8b
Organism: Mus musculus
Protein name: Protein Wnt-8b

Receptors in cell-cell communication lists:
- Lrp6 (Low-density lipoprotein receptor-related protein 6): listed by CellTalkDB, ConnectomeDB2025, NicheNet v1; inferred from the human pair; predicted; PMID 24316074, 12900447, 33545636
- Fzd1+Lrp5: listed by CellChatDB v2, LIANA mouse consensus; WNT signalling; secreted signaling; KEGG: mmu04310; PMID 23209147
- Fzd1+Lrp6: listed by CellChatDB v2, LIANA mouse consensus; WNT signalling; secreted signaling; KEGG: mmu04310; PMID 23209147
- Fzd10+Lrp5: listed by CellChatDB v2, LIANA mouse consensus; WNT signalling; secreted signaling; KEGG: mmu04310; PMID 23209147
- Fzd10+Lrp6: listed by CellChatDB v2, LIANA mouse consensus; WNT signalling; secreted signaling; KEGG: mmu04310; PMID 23209147
- Fzd2+Lrp5: listed by CellChatDB v2, LIANA mouse consensus; WNT signalling; secreted signaling; KEGG: mmu04310; PMID 23209147
- Fzd2+Lrp6: listed by CellChatDB v2, LIANA mouse consensus; WNT signalling; secreted signaling; KEGG: mmu04310; PMID 23209147
- Fzd3+Lrp5: listed by CellChatDB v2, LIANA mouse consensus; WNT signalling; secreted signaling; KEGG: mmu04310; PMID 23209147
- Fzd3+Lrp6: listed by CellChatDB v2, LIANA mouse consensus; WNT signalling; secreted signaling; KEGG: mmu04310; PMID 23209147
- Fzd4+Lrp5: listed by CellChatDB v2, LIANA mouse consensus; WNT signalling; secreted signaling; KEGG: mmu04310; PMID 23209147
- Fzd4+Lrp6: listed by CellChatDB v2, LIANA mouse consensus; WNT signalling; secreted signaling; KEGG: mmu04310; PMID 23209147
- Fzd5+Lrp5: listed by CellChatDB v2, LIANA mouse consensus; WNT signalling; secreted signaling; KEGG: mmu04310; PMID 23209147
- Fzd5+Lrp6: listed by CellChatDB v2, LIANA mouse consensus; WNT signalling; secreted signaling; KEGG: mmu04310; PMID 23209147
- Fzd6+Lrp5: listed by CellChatDB v2, LIANA mouse consensus; WNT signalling; secreted signaling; KEGG: mmu04310; PMID 23209147
- Fzd6+Lrp6: listed by CellChatDB v2, LIANA mouse consensus; WNT signalling; secreted signaling; KEGG: mmu04310; PMID 23209147
- Fzd7+Lrp5: listed by CellChatDB v2, LIANA mouse consensus; WNT signalling; secreted signaling; KEGG: mmu04310; PMID 23209147
- Fzd7+Lrp6: listed by CellChatDB v2, LIANA mouse consensus; WNT signalling; secreted signaling; KEGG: mmu04310; PMID 23209147
- Fzd8+Lrp5: listed by CellChatDB v2, LIANA mouse consensus; WNT signalling; secreted signaling; KEGG: mmu04310; PMID 23209147
- Fzd8+Lrp6: listed by CellChatDB v2, LIANA mouse consensus; WNT signalling; secreted signaling; KEGG: mmu04310; PMID 23209147
- Fzd9+Lrp5: listed by CellChatDB v2, LIANA mouse consensus; WNT signalling; secreted signaling; KEGG: mmu04310; PMID 23209147
- Fzd9+Lrp6: listed by CellChatDB v2, LIANA mouse consensus; WNT signalling; secreted signaling; KEGG: mmu04310; PMID 23209147
- FZD3A: listed by Yuzwa 2016
- Fzd1 (Frizzled-1): listed by NicheNet v1; predicted
- Fzd10 (Frizzled-10): listed by CellTalkDB; PMID 15923619
- Fzd2 (Frizzled-2): listed by NicheNet v1; predicted
- Fzd3 (Frizzled-3): listed by NicheNet v1; predicted
- Fzd4 (Frizzled-4): listed by ConnectomeDB2025; inferred from the human pair; PMID 28733458
- Fzd5 (Frizzled-5): listed by ConnectomeDB2025; inferred from the human pair; PMID 28733458
- Fzd7 (Frizzled-7): listed by CellTalkDB; PMID 28420671
- Lrp5 (Low-density lipoprotein receptor-related protein 5): listed by NicheNet v1; predicted
- Ptk7 (Inactive tyrosine-protein kinase 7): listed by CellTalkDB; PMID 21772251
- Sfrp1 (Secreted frizzled-related protein 1): listed by NicheNet v1; predicted